Caption: Brain circuitries involved in the stress response and reward experience. Key brain regions involved in the response to stress and reward experience. (a) Hypothalamus–pituitary–adrenal axis. Psychological and physiological stressors are known to activate the hypothalamus–pituitary–adrenal (HPA) axis, leading to corticotrophin releasing hormone (CRH) production by the hypothalamus and adrenocorticotropic hormone (ACTH) release from the anterior pituitary (indicated by the black arrows). ACTH induces glucocorticoid hormone release from the adrenal cortex into the circulation (indicated by the grey arrows). Moreover, GCs exert a negative feedback on the activation of the HPA activation, via GR in the hippocampus, therefore controlling their own release. Cortisol has important regulatory functions on the amygdala (AMYGD), hippocampus and prefrontal cortex (indicated by the grey arrows). Besides cortisol, another adrenal steroid hormone released under stress is (dehydroepiandrosterone) DHEA (indicated by dashed arrows). DHEA is released synchronously with cortisol from the adrenal glands. It has antiglucocorticoid and antiglutamatergic characteristics in the brain, and is – in general – related to inhibition of the HPA axis. (b) Norepinephrine and sympathetic nervous system (SNS).Next to activation of the HPA axis, stress increases norepinephrine release from the LC (locus coeruleus) to its projecting neurons in the amygdala, PFC and hippocampus (indicated by the long dashed arrows). As a result, the PFC is inhibited both by the LC itself and the amygdala (indicated by the black arrow), thereby favouring instinctive responses over complex thinking. Moreover, the amygdala stimulates brainstem autonomic centres (BAC). During stress, the sympathetic autonomous nervous system (SNS) releases epinephrine and NE. (c) Mesolimbic reward pathway. Activation of the hippocampus, amygdala and PFC also activates the mesolimbic reward pathway. These three structures have glutamatergic projections to the (nucleus accumbens) NAC (indicated by the long dashed arrows). The strength of the synapse is modulated by dopamine signalling that modulates glutamate release. A reward stimulus leads to phasic dopamine release from the VTA (indicated by short dashed arrows). GABAergic neurons in the NAc in turn exert negative feedback on the VTA, thereby controlling dopamine release, and dopaminergic signalling to the PFC. Integration of signals of the VTA, hippocampus (learned behaviour) and amygdala (emotional behaviour) by the PFC underlies the sensation of the reward feeling. In addition, BDNF is produced in the VTA and transported to the NAc via its dopaminergic afferent. It is likely that BDNF, when administered in the VTA-NAc also activates the GABAergic neurons in the NAc, thus inhibiting dopaminergic input from the VTA, possibly underlying blunted responses to emotional stimuli or symptoms of anhedonia.
Paper: Resilience in mental health: linking psychological and neurobiological perspectives. B P F Rutten, et al. Acta Psychiatr Scand. 2013 Jul;128(1):3-20. PMC3746114, Fig. 2
Pathway figure: Brain circuitries involved in the stress response and reward experience
